EC 3.4.21.74: venombin A (BRENDA) (part 1 of 2)
Reaction: Selective cleavage of Arg-/- bond in fibrinogen, to form fibrin, and release fibrinopeptide A. The specificity of further degradation of fibrinogen varies with species origin of the enzyme
Class: venombin A

Simmons, G.; Bundalian, M.; Theodor, I.; Martinoli, J.; Pirkle, H. Action of crotalase, an enzyme with thrombin-like and kallikrein-like specificities, on tripeptide nitroanilide derivatives (1985), Thromb. Res., 40, 555-561.
Organisms: Crotalus adamanteus
Protein: Eastern diamondback rattlesnake, formerly EC 3.4.21.30
Substrates and products: Benzoyl-Pro-Phe-Arg 4-nitroanilide + H2O -> Benzoyl-Pro-Phe-Arg + 4-nitroaniline; benzyloxycarbonyl-Phe 4-nitrophenyl ester + H2O -> benzyloxycarbonyl-Phe + 4-nitrophenol; Carbobenzoxyl-Glu-(alpha-t-butoxy)-Gly-Arg 4-nitroanilide + H2O -> Carbobenzoxyl-Glu-(alpha-t-butoxy)-Gly-Arg + 4-nitroaniline; carbobenzoxyl-Glu-(alpha-tert-butoxy)-Gly-Arg-4-nitroanilide + H2O -> carbobenzoxyl-Glu-(alpha-tert-butoxy)-Gly-Arg + 4-nitroaniline; D-aminobutyric acid-cyclohexylalanyl-Lys 4-nitroanilide + H2O -> D-aminobutyric acid-cyclohexylalanyl-Lys + 4-nitroaniline; D-Phe-L-pipecoyl-L-Arg 4-nitroanilide + H2O -> ?; H-D-Cyclohexylglycyl-aminobutyric acid-cyclohexylalanyl-Lys 4-nitroanilide + H2O -> H-D-Cyclohexylglycyl-aminobutyric acid-cyclohexylalanyl-Lys + 4-nitroaniline; H-D-Cyclohexylglycyl-L-2-aminobutyryl-Arg 4-nitroanilide + H2O -> H-D-Cyclohexylglycyl-L-alpha-aminobutyryl-L-arginine + 4-nitroaniline; H-D-Hexahydrotyrosyl-Ala-Arg 4-nitroanilide + H2O -> H-D-Hexahydrotyrosyl-Ala-Arg + 4-nitroaniline; H-D-Nle-cyclohexylalanyl-Arg 4-nitroanilide + H2O -> H-D-Nle-cyclohexylalanyl-L-arginine + 4-nitroaniline; H-D-Nle-hexahydrotyrosyl-Lys 4-nitroanilide + H2O -> H-D-Nle-hexahydrotyrosyl-Lys + 4-nitroaniline; H-D-Phenylglycyl-Phe-Arg 4-nitroanilide + H2O -> H-D-Phenylglycyl-Phe-Arg + 4-nitroaniline; H-D-Pro-hexahydrotyrosyl-Arg 4-nitroanilide + H2O -> H-D-Pro-hexahydrotyrosyl-L-arginine + 4-nitroaniline; Methylsulfonyl-Leu-Gly-Arg 4-nitroanilide + H2O -> Methylsulfonyl-Leu-Gly-Arg + 4-nitroaniline; no plasmin-like activity; specificity compared to that of thrombin and kallikrein; hydrolyzes Arg-bonds better than Lys-bonds; Tosyl-Gly-Pro-Arg 4-nitroanilide + H2O -> Tosyl-Gly-Pro-Arg + 4-nitroaniline; Tosyl-Gly-Pro-Lys 4-nitroanilide + H2O -> Tosyl-Gly-Pro-Lys + 4-nitroaniline
Inhibitors (-): H-D-Nle-cyclohexylalanyl-Arg 4-nitroanilide (substrate inhibition, 1.24 mM and above); H-D-Phenylglycyl-Phe-Arg 4-nitroanilide (substrate inhibition, 0.31 mM and above)
KM: 0.025 mM for carbobenzoxyl-Glu-(alpha-tert-butoxy)-Gly-Arg-4-nitroanilide; 0.058 mM for H-D-Pro-hexahydrotyrosyl-Arg 4-nitroanilide; 0.18 mM for D-Phe-L-pipecoyl-L-Arg 4-nitroanilide (H-D-cyclohexylglycyl-L-alpha-aminobutyryl-Arg 4-nitroanilide); 0.27 mM for H-D-Nle-cyclohexylalanyl-Arg 4-nitroanilide (H-D-phenylglycyl-Phe-Arg 4-nitroanilide); 0.3 mM for Tosyl-Gly-Pro-Arg 4-nitroanilide; 0.39 mM for benzoyl-Pro-Phe-Arg 4-nitroanilide; 0.45 mM for H-D-Hexahydrotyrosyl-Ala-Arg 4-nitroanilide; 1.4 mM for tosyl-Gly-Pro-Lys 4-nitroanilide; 2.7 mM for H-D-Nle-hexahydrotyrosyl-Lys 4-nitroanilide; 3.3 mM for H-D-Aminobutyric acid-cyclohexylalanyl-Lys 4-nitroanilide (methylsulfonyl-Leu-Gly-Arg 4-nitroanilide)
kcat: 0.16 s-1 for carbobenzoxyl-Glu-(alpha-tert-butoxy)-Gly-Arg-4-nitroanilide; 0.35 s-1 for benzoyl-Pro-Phe-Arg 4-nitroanilide; 0.68 s-1 for H-D-Cyclohexylglycyl-L-2-aminobutyryl-Arg 4-nitroanilide; 0.7 s-1 for tosyl-Gly-Pro-Lys 4-nitroanilide; 0.95 s-1 for H-D-Hexahydrotyrosyl-Ala-Arg 4-nitroanilide; 1.3 s-1 for Methylsulfonyl-Leu-Gly-Arg 4-nitroanilide; 1.4 s-1 for H-D-Aminobutyric acid-cyclohexylalanyl-Lys 4-nitroanilide; 3.5 s-1 for D-phenylglycyl-Phe-Arg 4-nitroanilide; 4.9 s-1 for H-D-Pro-hexahydrotyrosyl-Arg 4-nitroanilide; 6.9 s-1 for H-D-Nle-hexahydrotyrosyl-Lys 4-nitroanilide; 11.5 s-1 for Tosyl-Gly-Pro-Arg 4-nitroanilide; 61 s-1 for H-D-Nle-cyclohexylalanyl-Arg 4-nitroanilide
Source tissue: venom
Temperature optimum: 27 °C (assay at)

Markland, F.S.; Kettner, C.; Schiffman, S.; Shaw, E.; Bajwa, S.S.; Reddy, K.N.N.; Kirakossian, H.; Patkos, G.B.; Theodor, I.; Pirkle, H. Kallikrein-like activity of crotalase, a snake venom enzyme that clots fibrinogen (1982), Proc. Natl. Acad. Sci. USA, 79, 1688-1692.
Organisms: Crotalus adamanteus
Protein: Eastern diamondback rattlesnake, formerly EC 3.4.21.30
Substrates and products: D-Phe-L-pipecoyl-L-Arg 4-nitroanilide + H2O -> ?; D-Pro-L-Phe-L-Arg 4-nitroanilide + H2O -> ?; D-Val-L-Leu-L-Arg 4-nitroanilide + H2O -> ?; H-D-Cyclohexylglycyl-L-2-aminobutyryl-Arg 4-nitroanilide + H2O -> H-D-Cyclohexylglycyl-L-alpha-aminobutyryl-L-arginine + 4-nitroaniline; plasminogen, methoxycarbonyl-cyclohexylglycyl-Gly-Arg 4-nitroanilide
Inhibitors (-): Pro-Phe-Arg chloromethyl ketone (kinetics)
KM: 0.06 mM for D-Pro-L-Phe-L-Arg 4-nitroanilide; 0.14 mM for D-Val-L-Leu-L-Arg 4-nitroanilide; 0.18 mM for D-Phe-L-pipecoyl-L-Arg 4-nitroanilide
Source tissue: venom
Molecular weight: amino acid sequence homology between crotolase, bovine thrombin and porcine pancreatic kallikrein

Hung, C.C.; Chiou, S.H. Isolation of multiple isoforms of alpha-fibrinogenase from the Western diamondback rattlesnake, Crotalus atrox: N-terminal sequence homology with ancrod, an antithrombotic agent from Malayan viper (1994), Biochem. Biophys. Res. Commun., 201, 1414-1423.
Organisms: Crotalus atrox
Protein: Western diamondback rattlesnake
Natural substrates and products: Fibrinogen + H2O -> ? (three of numerous fibrinogenases of Crotalus atrox venom)
Substrates and products: Fibrinogen Aalpha-chains + H2O -> ?; fibrinogen B-beta-chain + H2O -> ?; fibrinogen gamma-chain; Oxidized insulin B-chain + H2O -> Hydrolyzed insulin B-chain (cleavage sites: Tyr16-Leu17 (isozymes A1-3), Gly23-Phe24, Phe25-Val26 (isozymes A1 and 2), His5-Leu6 (isozyme A1), His10-Leu11, Leu15-Tyr16, Phe24-Phe25 (isozyme A2))
Metals and ions: no metalloproteinase; no activation by Ca2+
Inhibitors (-): Aprotinin (from bovine); no inhibition by EDTA, 2-mercaptoethanol; PMSF; Soybean trypsin inhibitor
Localisation: soluble
Source tissue: venom
Subunits: monomer (1 * 33000, Crotalus atrox, isozymes A1 and A3, SDS-PAGE); monomer (1 * 35000, Crotalus atrox, isozyme A2, SDS-PAGE)
Molecular weight: N-terminal sequence; 30000-35000 Da (Crotalus atrox, gel filtration); 33000 Da (1 * 33000, Crotalus atrox, isozymes A1 and A3, SDS-PAGE); 35000 Da (1 * 35000, Crotalus atrox, isozyme A2, SDS-PAGE)
Temperature optimum: 37 °C (assay at)
Thermal stability: 75 °C (30 min, stable, isozyme A3); 85 °C (30 min, stable, isozymes A1 and 2)
Purification: multiple isoforms

Itoh, N.; Tanaka, N.; Funakoshi, I.; Kawasaki, T.; Mihashi, S.; Yamashina, I. Organization of the gene for batroxobin, a thrombin-like snake venom enzyme. Homology with the trypsin/kallikrein gene family (1988), J. Biol. Chem., 263, 7628-7631.
Organisms: Bothrops atrox, Bothrops moojeni
Protein: South American pit viper, formerly EC 3.4.21.29, different varieties [Bothrops atrox]; Bothrops atrox variety; Bothrops atrox, moojeni [Bothrops moojeni]
Source tissue: nucleic acid source: venom gland [Bothrops moojeni]; venom [Bothrops atrox, Bothrops moojeni]
Cloning: Bothrops atrox, moojeni [Bothrops moojeni]

Stocker, K.; Barlow, G.H. The coagulant enzyme from Bothrops atrox venom (batroxobin) (1976), Methods Enzymol., 45, 214-223.
Organisms: Bothrops asper, Bothrops marajoensis, Bothrops moojeni, Bothrops atrox
Protein: Bothrops atrox variety [Bothrops asper, Bothrops marajoensis, Bothrops moojeni]; South American pit viper, formerly EC 3.4.21.29, different varieties [Bothrops atrox]
Substrates and products: Benzoyl-Phe-Val-Arg 4-nitroanilide + H2O -> ? [Bothrops atrox, Bothrops asper, Bothrops moojeni, Bothrops marajoensis]; Dansyl-Gly-Gly-Val-Arg-Gly methyl ester + H2O -> ? [Bothrops atrox, Bothrops asper, Bothrops moojeni, Bothrops marajoensis]; Fibrinogen + H2O -> ? (splits fibrinopeptide A from Aalpha-chains by hydrolysis of Arg-Gly bond, but does not split this bond in Bbeta-chain) [Bothrops atrox, Bothrops asper, Bothrops moojeni, Bothrops marajoensis]; Fibrinogen + H2O -> ? (human fibrinogen is a better substrate than rabbit fibrinogen) [Bothrops atrox, Bothrops asper, Bothrops moojeni, Bothrops marajoensis]; Human blood coagulation factor XIII + H2O -> Activated human blood coagulation factor XIII (activation, Bothrops asper and Bothrops moojeni, but not Bothrops majaroensis enzyme) [Bothrops asper, Bothrops moojeni]; no activation of human factor VIII [Bothrops marajoensis]; no activation of plasminogen [Bothrops atrox, Bothrops asper, Bothrops moojeni, Bothrops marajoensis]; clot formation with human plasma or bovine fibrinogen as substrate [Bothrops atrox, Bothrops asper, Bothrops moojeni, Bothrops marajoensis]; fibrinogen beta-chain [Bothrops atrox, Bothrops asper, Bothrops moojeni, Bothrops marajoensis]; Nalpha-Benzoyl-L-Arg ethyl ester + H2O -> Nalpha-Benzoyl-L-Arg + ethanol [Bothrops atrox, Bothrops asper, Bothrops moojeni, Bothrops marajoensis]; Tosyl-L-arginine methyl ester + H2O -> Tosyl-L-arginine + methanol [Bothrops atrox, Bothrops asper, Bothrops moojeni, Bothrops marajoensis]
Activators (+): imidazole (activation) [Bothrops atrox, Bothrops asper, Bothrops moojeni, Bothrops marajoensis]; no activation by phenol [Bothrops atrox, Bothrops asper, Bothrops moojeni, Bothrops marajoensis]
Inhibitors (-): diisopropyl fluorophosphate (2.5 mM, pH 8) [Bothrops asper, Bothrops atrox, Bothrops marajoensis, Bothrops moojeni]; no inhibition by SDS, iodoacetamide, heparin, heparinoids, hirudin, aprotinin, epsilon-aminocaproic acid, tranexamic acid [Bothrops asper, Bothrops atrox, Bothrops marajoensis, Bothrops moojeni]; Soybean trypsin inhibitor (not) [Bothrops asper, Bothrops atrox, Bothrops marajoensis, Bothrops moojeni]
Localisation: soluble [Bothrops atrox, Bothrops asper, Bothrops moojeni, Bothrops marajoensis]
Source tissue: venom [Bothrops atrox, Bothrops asper, Bothrops moojeni, Bothrops marajoensis]
Post-translational modification: glycoprotein (single-chain glycopeptide) [Bothrops asper, Bothrops moojeni, Bothrops marajoensis]
Subunits: monomer (1 * 32000, Bothrops asper, SDS-PAGE) [Bothrops asper, Bothrops moojeni, Bothrops marajoensis]; monomer (1 * 36000, Bothrops moojeni, SDS-PAGE) [Bothrops asper, Bothrops moojeni, Bothrops marajoensis]; monomer (1 * 41500, Bothrops marajoensis, SDS-PAGE) [Bothrops asper, Bothrops moojeni, Bothrops marajoensis]
Molecular weight: 32000 Da (1 * 32000, Bothrops asper, SDS-PAGE) [Bothrops asper, Bothrops moojeni, Bothrops marajoensis]; 36000 Da (1 * 36000, Bothrops moojeni, SDS-PAGE) [Bothrops asper, Bothrops moojeni, Bothrops marajoensis]; 37000 Da (Bothrops moojeni, ultracentrifugation) [Bothrops moojeni]; 41500 Da (1 * 41500, Bothrops marajoensis, SDS-PAGE) [Bothrops asper, Bothrops moojeni, Bothrops marajoensis]; 43000 Da (Bothrops marajoensis, ultracentrifugation) [Bothrops marajoensis]
pH optimum: pI: 6.6 (Bothrops moojeni) [Bothrops atrox, Bothrops asper, Bothrops moojeni, Bothrops marajoensis]
Temperature optimum: 37 °C (assay at) [Bothrops atrox, Bothrops asper, Bothrops moojeni, Bothrops marajoensis]
pH stability: 2.5-9 (several h stable at 20°C) [Bothrops moojeni, Bothrops marajoensis]
Thermal stability: 100 °C (1 h, in glycerol, stable) [Bothrops moojeni, Bothrops marajoensis]
Stability: Stable to repeated freeze-thawing [Bothrops moojeni, Bothrops marajoensis]
Storage: 4°C, in dilute solution in physiological saline, pH 6, containing 0.02% gelatin and 0.3% of chlorobutol, enzyme isolated from Bothrops moojeni and Bothrops marajoensis, more than a year [Bothrops moojeni, Bothrops marajoensis]
Purification: Bothrops atrox variety [Bothrops asper, Bothrops moojeni, Bothrops marajoensis]
Names used: Batroxobin [Bothrops atrox, Bothrops asper, Bothrops moojeni, Bothrops marajoensis]

Nakamura, M.; Kinjoh, K.; Kosugi, T. Production of a monoclonal antibody against the thrombin-like enzyme, habutobin, from Trimeresurus flavoviridis venom (1992), Toxicon, 30, 1177-1188.
Organisms: Protobothrops flavoviridis
Source tissue: venom
Names used: Habutobin

Nolan, C.; Hall, L.S.; Barlow, G.H. Ancrod, the coagulating enzyme from Malayan pit viper (Agkistrodon rhodostoma) venom (1976), Methods Enzymol., 45, 205-213.
Organisms: Calloselasma rhodostoma
Protein: Malayan pit viper, formerly EC 3.4.21.28
Substrates and products: Fibrinogen + H2O -> ? (splits fibrinopeptide A from Aalpha-chains by hydrolysis of Arg-Gly bond, but does not split this bond in Bbeta-chain); Fibrinogen + H2O -> ? (or gamma-chain); no activation of human factor VIII; Ancrod has a high degree of specificity for Arg esters and peptide bonds involving carboxyl group of Arg residues; no hydrolysis of native casein, denatured hemoglobin, Nalpha-benzoyl-Arg ethyl ester; Nalpha-Benzoyl-L-Arg cyclohexyl ester + H2O -> Nalpha-Benzoyl-L-Arg + cyclohexanol; Nalpha-Benzoyl-L-Arg ethyl ester + H2O -> Nalpha-Benzoyl-L-Arg + ethanol; Nalpha-Benzoyl-L-Arg methyl ester + H2O -> Nalpha-Benzoyl-L-Arg + methanol; Tosyl-L-arginine methyl ester + H2O -> Tosyl-L-arginine + methanol
Inhibitors (-): 4-Nitrophenyl-4-guanidinobenzoate; agmatine; Alpha-macroglobulin; alpha-N-(4-Nitrobenzyloxycarbonyl)-Arg chloromethyl ketone; antithrombin III; arginine; diisopropyl fluorophosphate; guanidinium ions; no inhibition by Nalpha-p-tosyl-L-lysine chloromethyl ketone; PMSF
Specific activity: 33.7 µmol/min/mg (tosyl-L-Arg methyl ester)
Localisation: soluble
Source tissue: venom
Post-translational modification: glycoprotein (high carbohydrate content)
Molecular weight: amino acid composition; 35400 Da (Agkistrodon rhodostoma, sedimentation equilibrium)
Temperature optimum: 37 °C (assay at)
pH stability: 5-6.8 (several months stable at 5°C)
Storage: 5°C, pH 5-6.8, several months
Purification: affinity chromatography, several forms, separable by electrophoresis and isoelectric focusing

Watanabe, L.; Vieira, D.F.; Bortoleto, R.K.; Arni, R.K. Crystallization of bothrombin, a fibrinogen-converting serine protease isolated from the venom of Bothrops jararaca (2002), Acta Crystallogr. Sect. D, 58, 1036-1038.
Organisms: Bothrops jararaca
Natural substrates and products: fibrinogen + H2O -> fibrin + fibrinopeptide A
Crystal structure: space group P2(1)2(1)2(1), unit-cell parameters a = 94.81 A, b = 115.68 A, c = 155.97 A
Names used: bothrombin

Dempfle, C.E.; Argiriou, S.; Kucher, K.; Muller-Peltzer, H.; Rubsamen, K.; Heene, D.L. Analysis of fibrin formation and proteolysis during intravenous administration of ancrod (2000), Blood, 96, 2793-2802.
Organisms: Calloselasma rhodostoma
Protein: Malayan pit viper
Natural substrates and products: fibrinogen + H2O -> fibrin + fibrinopeptide A
Substrates and products: does not cleave fibrinopeptide B and does not activate factor XIII
Application: medicine (ancrod currently under investigation for treatment of acute ischemic stroke, therapeutic doses results in the formation of soluble fibrin complexes that are degraded by plasmin)

Siigur, J.; Aaspollu, A.; Tonismaegi, K.; Trummal, K.; Samel, M.; Vija, H.; Subbi, J.; Siigur, E. Proteases from Vipera lebetina Venom Affecting Coagulation and Fibrinolysis (2001), Haemostasis, 31, 123-132.
Organisms: Macrovipera lebetina
Protein: Levantine viper
Natural substrates and products: fibrinogen + H2O -> fibrin + fibrinopeptide A (acts on coagulation through both pro-and anticoagulant mechanisms)
Substrates and products: fibrinogen + H2O -> fibrin + fibrinopeptide A
Subunits: monomer (1 * 37000, SDS-PAGE)
Molecular weight: 31100 Da (MALDI-TOF); 37000 Da (1 * 37000, SDS-PAGE)

Siigur, E.; Aaspollu, A.; Siigur, J. Anticoagulant serine fibrinogenases from Vipera lebetina venom: Structure-function relationships (2003), Thromb. Haemost., 89, 826-831.
Organisms: Macrovipera lebetina
Protein: Levantine viper
Substrates and products: VLAF is inactive towards low molecular weight esters of arginine, lysine or tyrosine
Post-translational modification: glycoprotein
Molecular weight: 31100 Da
pI: 10.6 (classical isoelectric point)
Cloning: cDNA cloning
Names used: VLAF

Sunagawa, M.; Nakamura, M.; Kosugi, T. Cloning of habutobin cDNA and antithrombotic activity of recombinant protein (2007), Biochem. Biophys. Res. Commun., 362, 899-904.
Organisms: Protobothrops flavoviridis
Substrates and products: Fibrinogen + H2O -> ?
Source tissue: venom
Subunits: monomer (1 * 28000, SDS-PAGE, Autographa californica nuclear polyhedrosis virus-r-habutobin)
Molecular weight: 25700 Da; 28000 Da (1 * 28000, SDS-PAGE, Autographa californica nuclear polyhedrosis virus-r-habutobin)
Cloning: pET-r-habutobin expressed in inclusion body of Escherichia coli. Autographa californica nuclear polyhedrosis virus and the habutobin/pPSC12 plasmid co-transfected into Sf9 cells
Purification: His-tagged recombinant habutobin fusion protein pET-r-habutobin and Autographa californica nuclear polyhedrosis virus-r-habutobin, purified by bacterial system and baculoviral system. PET-r-habutobin purified on Ni2+-NTA column
Application: medicine (purified Autographa californica nuclear polyhedrosis virus-r-habutobin dose-dependently increases fibrin forming activity and inhibits collagen-induced aggregation of rabbit washed platelets. Thus, recombinant habutobin produced by baculoviral system is very useful for study on structure-function relationship, which is necessary for developing an antithrombotic drug from habutobin)
Names used: Habutobin

Giron, M.E.; Salazar, A.M.; Aguilar, I.; Perez, J.C.; Sanchez, E.E.; Arocha-Pinango, C.L.; Rodriguez-Acosta, A.; Guerrero, B. Hemorrhagic, coagulant and fibrino(geno)lytic activities of crude venom and fractions from mapanare (Bothrops colombiensis) snakes (2008), Comp. Biochem. Physiol. C, 147C, 113-121.
Organisms: Bothrops colombiensis
Protein: snakes from Caucagua and El Guapo towns of the Venezuelan state of Miranda
Substrates and products: Fibrinogen + H2O -> ?
Inhibitors (-): fibrinogenolytic activity is completely inhibited by metalloprotease inhibitors
Source tissue: venom (Caucagua venom has a higher concentration of metalloproteases than El Guapo venom)
Molecular weight: 30000 Da
Application: medicine (venom differences, e. g. content of metallproteases, among same snake species living in the same geographical area)

Yu, X.; Li, Z.; Xia, X.; Fang, H.; Zhou, C.; Chen, H. Expression and purification of ancrod, an anticoagulant drug, in Pichia pastoris (2007), Protein Expr. Purif., 55, 257-261.
Organisms: Calloselasma rhodostoma
Substrates and products: Fibrinogen + H2O -> ? (recombinant ancrod coagulates fibrinogen by hydrolysis of the Aalpha chain similar to the native protein)
Specific activity: 696 µmol/min/mg (purified recombinant enzyme, specific fibrinogen clotting activity)
Source tissue: venom
Molecular weight: broad 43000-48000 band, corresponding to the complex glycosylated ancrod, purified protein, zymography
Cloning: cDNA encoding ancrod synthesized with a yeast bias codon and inserted into the eukaryotic expression vector pPIC9, subsequently expressed in Pichia pastoris strain GS115
Purification: by hydrophobic, affinity, and ion exchange chromatography
Application: medicine (high-level production of ancrod by Pichia pastoris has the potential to be used clinically)
Names used: Ancrod

Muanpasitporn, C.; Rojnuckarin, P. Expression and characterization of a recombinant fibrinogenolytic serine protease from green pit viper (Trimeresurus albolabris) venom (2007), Toxicon, 49, 1083-1089.
Organisms: Trimeresurus albolabris
Substrates and products: Boc-Leu-Ser-Thr-Arg-p-nitroanilide + H2O -> p-nitroaniline + Boc-Leu-Ser-Thr-Arg (weaker proteolytic activity than with Bz-DL-Arg-p-nitroaniline); Bz-DL-Arg-p-nitroanilide + H2O -> p-nitroaniline + Bz-DL-Arg (proteolytic activity); Fibrinogen + H2O -> ? (cleaves peptide bonds in the Aalpha-chain); no activity with Bz-Tyr-p-nitroaniline
Source tissue: venom
Subunits: x * 30000, SDS-PAGE, recombinant active enzyme including 2.2 kDa of glycosylation
Molecular weight: 27800 Da (sequence analysis); 30000 Da (x * 30000, SDS-PAGE, recombinant active enzyme including 2.2 kDa of glycosylation)
Cloning: recombinant albofibrase1 expressed in Pichia pastoris strain X-33
Purification: by gel filtration
Application: medicine (potentially useful as antithrombotic defibrinating agent. Albofibrase effects can be rapidly reversed using commercial available antivenom. The enzyme shows anticoagulant activity, it progressively prolongs prothrombin time and activated partial thromboplastin time of normal human plasma in a time-dependent manner)
Names used: albofibrase1; alpha fibrinogenase; viper venom serine protease

Levy, D.E.; Trammel, J.; Wasiewski, W.W.; Wasiewski, W.W. Ancrod for acute ischemic stroke: a new dosing regimen derived from analysis of prior ancrod stroke studies (2009), J. Stroke Cerebrovasc. Dis., 18, 23-27.
Organisms: synthetic construct
Application: medicine (an initial controlled rapid ancrod infusion with mean post-9-h fibrinogen levels greater than 70 mg/dl may yield superior efficacy and safety. Modifications to ancrod dosing may substantially improve efficacy while reducing the rate of symptomatic intracranial hemorrhage)
Names used: Ancrod

Mukherjee, A.K. Characterization of a novel pro-coagulant metalloprotease (RVBCMP) possessing alpha-fibrinogenase and tissue haemorrhagic activity from venom of Daboia russelli russelli (Russells viper): evidence of distinct coagulant and haemorrhagic sites in RVBCMP (2008), Toxicon, 51, 923-933.
Organisms: Daboia russelii russelii
Substrates and products: RVBCMP exerts dose-dependent coagulation of platelet-poor human plasma. RVBCMP does not show oedema induction, direct haemolysis of washed erythrocytes, hydrolysis of human plasma albumin or globulin, and thrombin-like activity, but exhibits caseinolytic, alpha-fibrinogenolytic, and liver tissue haemorrhagic activities. RVBCMP up to a dose of 25 mg/ml has no detectable phospholipase A2, acetylcholinesterase, and ATPase activities
Metals and ions: Ca2+ (has the highest stimulating effect of all metal ion at 2 mM, maximum coagulant activity in the presence of 7 mM Ca2+); Cu2+ (at 2 mM 10% less active than Ca2+); Mg2+ (at 2 mM 19% less active than Ca2+); Mn2+ (has the least influence on RVBCMP-induced coagulation of human plasma, at 2 mM 30% less active than Ca2+); Ni2+ (at 2 mM 12% less active than Ca2+); Zn2+ (at 2 mM 8% less active than Ca2+)
Inhibitors (-): dithiothreitol (at 2 mM completely inhibits coagulant and protease activities of RVBCMP); EDTA (at 2 mM completely inhibits coagulant and protease activities of RVBCMP); treatment of RVBCMP with serine protease inhibitors phenylmethyl suphonyl fluoride and DIFP at concentrations ranging from 0.5 to 2 mM does not affect its haemorrhagic and protease activities, and at 2 mM concentration, only a minimal (2-4%) inhibition of coagulation activity occurs. Aqueous leaf extracts from Murraya koenigii, Alostonia scholaris and Azacardica indica, except Leucus lavandulaefolia, do not inhibit the coagulant or haemorrhagic activity of RVBCMP. Leucus lavandulaefolia leaf extract significantly inhibits the liver haemorrhagic activity but not the coagulant activity of RVBCMP; polyvalent antivenom (inhibits the coagulant, protease, and haemorrhagic activities of RVBCMP in a dose-dependent manner, but to a different extent)
Specific activity: 13 µmol/min/mg (crude venom, equivalent of tyrosine formed per minute); 49 µmol/min/mg (3fold purified enzyme, equivalent of tyrosine formed per minute)
Source tissue: venom
Subunits: monomer (1 * 15000, SDS-PAGE, after reduction with beta-mercaptoethanol. 1 * 21000, SDS-PAGE, in the absence of reducing agent and heating)
Molecular weight: 15000 Da (1 * 15000, SDS-PAGE, after reduction with beta-mercaptoethanol. 1 * 21000, SDS-PAGE, in the absence of reducing agent and heating); 15090 Da (MALDI-TOF-mass spectrometry); 21000 Da (1 * 15000, SDS-PAGE, after reduction with beta-mercaptoethanol. 1 * 21000, SDS-PAGE, in the absence of reducing agent and heating)
Thermal stability: 40 °C (heating the RVBCMP at 40°C for 60 min at pH 7.4 does not influence the coagulant activity of the protein, whereas heating RVBCMP at 55°C for 20 min over a pH range from 7.0 to 8.0 results in only 42% of the original clotting activity remaining. Heating the RVBCP at 60°C results in a complete loss of coagulant activity)
Storage: 4°C, 7 days
Purification: by gel filtration, 3fold
Names used: Russell's viper basic coagulant metalloprotease; RVBCMP

Jiang, X.; Xu, J.; Yang, Q. Soluble expression, purification, and characterization of Gloydius shedaoensis venom gloshedobin in Escherichia coli by using fusion partners (2010), Appl. Microbiol. Biotechnol., 85, 635-642.
Organisms: Gloydius shedaoensis
Protein: P0C5B4
Substrates and products: benzoyl-Arg-4-nitroanilide + H2O -> benzoyl-Arg + 4-nitroaniline; Fibrinogen + H2O -> ? (cleavage of the alpha-chain and the beta-chain, but not of the gamma-chain. The band of alpha chain of fibrinogen became invisible on the gel after 2 h of the reaction. Moreover, the beta chain of fibrinogen is fully digested after 24 h of the reaction); recombinant NusA-fusion gloshedobin shows both fibrinogen clotting and fibrinogenolytic activities
Inhibitors (-): no inhibition by ethylenediaminetetraacetic acid, heparin, and hirudin. 10 mM 2-mercaptoethanol and DTT have poor effects on the recombinant enzyme activity; N-tosyl-L-phenylalanine chloromethyl ketone (strong inhibition); phenylmethylsulfonyl fluoride (strong inhibition)
Specific activity: 506 µmol/min/mg (purified recombinant NusA-fusion gloshedobin, pH 8.0, 40°C)
Function: gloshedobin is a thrombin-like enzyme from the venom of Gloydius shedaoensis
Localisation: extracellular
Source tissue: venom
Subunits: x * 90000, recombinant HusA-fusion gloshedobin, SDS-PAGE
Molecular weight: 90000 Da (x * 90000, recombinant HusA-fusion gloshedobin, SDS-PAGE)
pH optimum: 8 (recombinant NusA-fusion gloshedobin)
pH range: 6-10 (activity range, recombinant NusA-fusion gloshedobin, profile, overview)
Temperature optimum: 40 °C (recombinant NusA-fusion gloshedobin)
Temperature range: 20-60 °C (activity range, recombinant NusA-fusion gloshedobin, profile, overview)
Cloning: expression of the enzyme N-terminally fused separately to three fusion partners, NusA, GST, and TrxA, expression in Escherichia coli strain BL21-Gold (DE3). NusA is the most efficient fusion partner to improve the solubility of recombinant gloshedobin, subcloning in Escherichia coli strain JM109
Purification: soluble recombinant NusA-fusion gloshedobin from Escherichia coli by hydrophobic interaction chromatograpy, two steps of anion exchange chromatography, and gel filtration
Names used: gloshedobin; venom gloshedobin

Costa, J.; Fonseca, K.; Neves Mamede, C.; Beletti, M.; Santos-Filho, N.; Soares, A.; Arantes, E.; Hirayama, S.; Selistre-de-Araujo, H.; Fonseca, F.; Henrique-Silva, F.; Penha-Silva, N.; Oliveira, F. Bhalternin: Functional and structural characterization of a new thrombin-like enzyme from Bothrops alternatus snake venom (2010), Toxicon, 55, 1365-1377.
Organisms: Bothrops alternatus
Natural substrates and products: Fibrinogen + H2O -> ?
Substrates and products: Albumin + H2O -> ? (bovine substrate); azocasein + H2O -> ?; Fibrinogen + H2O -> ? (bovine substrate, the enzyme cleaves preferentially the Aalpha-chain, apparently not degrading the Bbeta and gamma-chains)
Inhibitors (-): benzamidine
Function: the enzyme is a thrombin-like serine protease; physiological function (the enzyme causes morphological alterations in heart, liver, lung and muscle of mice and causes blood clotting in vitro and defibrinogenation when intraperitoneally administered to mice, suggesting it to be a thrombin-like enzyme)
Localisation: extracellular
Source tissue: venom
Subunits: monomer (1 * 27000, SDS-PAGE)
Molecular weight: 27000 Da (1 * 27000, SDS-PAGE); 31500 Da (native PAGE)
pH optimum: 7-8
Temperature optimum: 30-40 °C
Cloning: DNA and amino acid sequence determination and analysis
Purification: native enzyme from venom by anion exchange chromatography, gel filtration, and benzamidine affinity chromatography
Application: pharmacology (Bhaltenin may be of interest as a therapeutic agent in the treatment and prevention of thrombotic disorders)
Names used: Bhalternin

Zaqueo, K.D.; Kayano, A.M.; Simoes-Silva, R.; Moreira-Dill, L.S.; Fernandes, C.F.; Fuly, A.L.; Maltarollo, V.G.; Honorio, K.M.; da Silva, S.L.; Acosta, G.; Caballol, M.A.; de Oliveira, E.; Albericio, F.; Calderon, L.A.; Soares, A.M.; Stabeli, R.G. Isolation and biochemical characterization of a new thrombin-like serine protease from Bothrops pirajai snake venom (2014), BioMed Res. Int., 2014, 595186.
Organisms: Bothrops pirajai
Protein: from Brasil
Natural substrates and products: factor XIII + H2O -> ? (activation of the factor in the blood coagulation cascade)
Substrates and products: D-Phe-Pip-Arg-4-nitroanilide + H2O -> D-Phe-Pip-Arg + 4-nitroaniline (chromogenic substrate); D-Pro-Phe-Arg-4-nitroanilide + H2O -> D-Pro-Phe-Arg + 4-nitroaniline (chromogenic substrate); factor XIII + H2O -> ? (activation); Gelatin + H2O -> ? (degradation); Nalpha-benzoyl-DL-arginyl 4-nitroanilide + H2O -> Nalpha-benzoyl-DL-arginine + 4-nitroaniline (amidolytic activity); S-2222 + H2O -> ? (chromogenic substrate)
Inhibitors (-): Cu2+; PMSF
Function: the catalytic triad comprises residues His42, Asp86, and Ser194, simulation of molecular dynamics, overview; physiological function (the enzyme is able to form fibrin networks. It promotes platelet aggregation and also exhibits fibrinogenolytic, fibrinolytic, gelatinolytic, and amidolytic activities)
Localisation: extracellular
Source tissue: venom
Post-translational modification: glycoprotein (molecular modeling and determination of N-glycosylation sites, overview)
Subunits: x * 39408, mass spectrometry, x * 49000, SDS-PAGE
Molecular weight: 39408 Da (x * 39408, mass spectrometry, x * 49000, SDS-PAGE); 49000 Da (x * 39408, mass spectrometry, x * 49000, SDS-PAGE)
pH optimum: 7.4 (assay at)
Temperature optimum: 37 °C (assay at)
Purification: native enzyme from venom by gel filtration, benzamidine affinity chromatography and reversed-phase gel filtration on a C2/C18 column
Names used: BpirSP-39; thrombin-like serine protease

He, Q.; Li, H.; Zhou, B.; Wen, H.; Li, J.; Xiao, B.; Zhang, K.; Hodgson, W.C.; Yu, X. TA-2, a thrombin-like enzyme from the Chinese white-lipped green pitviper (Trimeresurus albolabris): isolation, biochemical and biological characterization (2012), Blood Coagul. Fibrinolysis, 23, 445-453.
Organisms: Trimeresurus albolabris
Protein: from China
Substrates and products: Bovine fibrinogen + H2O -> ? (coagulation); casein + H2O -> ? (high activity); fibrinogen-releasing peptide A + H2O -> ? (the enzyme cleaves the Aalpha- and the Bbeta-chains of fibrinogen-releasing peptides A and B); fibrinogen-releasing peptide B + H2O -> ? (the enzyme cleaves the Aalpha- and the Bbeta-chains of fibrinogen-releasing peptides A and B); no activity with fibrin, but high esterase activity with Nalpha-4-tosyl-L-arginine methyl ester
Specific activity: 108.6 µmol/min/mg (purified native enzyme, pH 7.4, 37°C, substrate bovine fibrinogen); 192.3 µmol/min/mg (purified native enzyme, pH 7.4, 37°C, substrate casein)
Function: physiological function (the enzyme acts as a promoter for platelet aggregation induced by ADP or collagen. It causes prolongation of bleeding in mice, but has no hemorrhagic and edema-inducing activities even at high concentrations)
Localisation: extracellular
Source tissue: venom
Post-translational modification: glycoprotein (the enzyme contains about 6% sugar)
Subunits: monomer (1 * 47900, SDS-PAGE); the N-terminal sequenceis VVGGDECNIN
Molecular weight: 38800 Da (native PAGE); 47900 Da (1 * 47900, SDS-PAGE)
pH optimum: 7.4 (assay at)
Temperature optimum: 37 °C (assay at)
pI: 3.9 (isoelectric focusing)
Purification: native enzyme 12.7fold from venom to homogeneity by gel filtration, anion exchange and heparin affinity chromatography
Names used: TA-2; Thrombin-like enzyme; TLE